Pathway figure: Schematic representation of probable role of miRNA during isoflavonoid biosynthetic pathway in soybean seed
Paper: Regulation of Isoflavone Biosynthesis by miRNAs in Two Contrasting Soybean Genotypes at Different Seed Developmental Stages. Om P. Gupta, et al. Front Plant Sci. 2017;8:567. PMC5390031, F1

Caption: Schematic representation of probable role of miRNA during isoflavonoid biosynthetic pathway in soybean seed. Text in blue color represents key metabolites of the isolavonoid pathway. Enzymes targeted by newly identified soybean miRNAs are highlighted by red line. Dotted line represents unclear role of miRNA in the pathway. Reaction catalyzed by the same type of enzyme is shown with same color while other enzymes are mentioned in black color. The competing pathways that share the naringenin and daidzein substrate are in black color. FNS, flavone synthase; F3H, flavone 3-hydroxylase; FLS, flavonol synthase; DFR, dihydroflavonol reductase; ANS, Anthocyanidin synthase; LAR, Flavon-3,4diol 4-reductase.
